TNFSF10: innate immunity interactions
Curated in InnateDB. Organism: Homo sapiens.

- Complex of 3 interactors (physical association; TNFSF10 dna). electrophoretic mobility supershift assay, breast adenocarcinoma cell line, PMID 15241475
- FADD physically interacts with TNFSF10 (physical interaction). anti tag coimmunoprecipitation, colonic cancer cell line, PMID 10894161; coimmunoprecipitation, epithelial cell, connective tissue, PMID 16227629
- FADD physically interacts with TNFSF10 (physical interaction; TNFSF10 dna). anti tag coimmunoprecipitation, colonic cancer cell line, PMID 10894161; coimmunoprecipitation, epithelial cell, connective tissue, PMID 16227629
- H2AFY interacts with TNFSF10 (physical association; TNFSF10 dna). chromatin immunoprecipitation assay, epithelial cell, breast adenocarcinoma cell line, PMID 24752897
- IRF1 interacts with TNFSF10 (physical association; TNFSF10 dna). chromatin immunoprecipitation assays, bladder transitional cell carcinoma cell line, PMID 17617740; chromatin immunoprecipitation assays, breast adenocarcinoma cell line, PMID 15241475
- IRF1 interacts with TNFSF10 (transcriptional regulation; TNFSF10 dna). chromatin immunoprecipitation assays, breast cancer cell line, PMID 15241475
- IRF2 interacts with TNFSF10 (physical association; TNFSF10 dna). chromatin immunoprecipitation assays, breast adenocarcinoma cell line, PMID 15241475
- IRF3 interacts with TNFSF10 (transcriptional regulation; TNFSF10 dna). biochemical, epithelial cell, colonic adenocarcinoma cell line, PMID 15994827
- IRF5 interacts with TNFSF10 (physical association; TNFSF10 dna). chromatin immunoprecipitation assays, epithelial cell, colorectal cancer cell line, PMID 19028697
- PELP1 interacts with TNFSF10 (physical association; TNFSF10 dna). chromatin immunoprecipitation assay, epithelial cell, breast adenocarcinoma cell line, PMID 24752897
- REL interacts with TNFSF10 (physical association; TNFSF10 dna). chromatin immunoprecipitation assay, squamous epithelial cell, head and neck squamous cell carcinoma cell line, PMID 27132513
- RUNX1 interacts with TNFSF10 (physical association; RUNX1 dna, TNFSF10 dna). unspecified method, monocyte, histiocytic lymphoma cell, PMID 23492767
- STAT5B interacts with TNFSF10 (physical association; TNFSF10 dna). chromatin immunoprecipitation array, CD4-positive, alpha-beta T cell, peripheral blood, PMID 24497979
- TNFRSF10A physically interacts with TNFSF10 (physical interaction; TNFSF10 dna). anti tag coimmunoprecipitation, B cell, B-lymphoblastoid cell line, PMID 10894161
- TNFRSF10B physically interacts with TNFSF10 (physical interaction). anti tag coimmunoprecipitation, B cell, B-lymphoblastoid cell line, PMID 10894161; coimmunoprecipitation, epithelial cell, connective tissue, PMID 16227629; x-ray crystallography, PMID 10549288; x-ray crystallography, PMID 10542098; pull down, PMID 10549288; pull down, PMID 11094155; x-ray crystallography, PMID 15110168; coimmunoprecipitation, PMID 15688023
- TNFRSF10B physically interacts with TNFSF10 (physical interaction; TNFSF10 dna). anti tag coimmunoprecipitation, B cell, B-lymphoblastoid cell line, PMID 10894161; coimmunoprecipitation, epithelial cell, connective tissue, PMID 16227629; x-ray crystallography, PMID 10549288; x-ray crystallography, PMID 10542098; pull down, PMID 10549288; pull down, PMID 11094155; x-ray crystallography, PMID 15110168; coimmunoprecipitation, PMID 15688023
- TNFSF10 interacts with CEBPD (physical association; TNFSF10 dna). chromatin immunoprecipitation assay, keratinocyte, breast, PMID 21072181
- TNFSF10 interacts with POLR2F (transcriptional regulation; TNFSF10 dna). chromatin immunoprecipitation assay, lymphocyte, Burkitt lymphoma cell line, PMID 23994473
- TNFSF10 interacts with STAT1 (transcriptional regulation; TNFSF10 dna). chromatin immunoprecipitation assays, bladder transitional cell carcinoma cell line, PMID 17617740
- TNFSF10 physically interacts with CASP8 (physical interaction; TNFSF10 dna). anti tag coimmunoprecipitation, colonic cancer cell line, PMID 10894161
- TP63 interacts with TNFSF10 (physical association; TNFSF10 dna). chromatin immunoprecipitation assay, squamous epithelial cell, head and neck squamous cell carcinoma cell line, PMID 27132513
- TP73 interacts with TNFSF10 (physical association; TNFSF10 dna). chromatin immunoprecipitation assay, squamous epithelial cell, head and neck squamous cell carcinoma cell line, PMID 27132513